MMP10: pathway-derived functional interactions
Reactome functional interaction network. Organism: Homo sapiens.

MMP10 acts on [catalysis] BCAN, MMP1.
MMP10 is acted on by [catalysis] CTRB1, CTRB2, PLG, PRSS1.